Amphetamine
Sus scrofa, Comparative Toxicogenomics Database, MeSH D000661

Effects on cell and tissue processes:
- Amphetamine inhibits the reaction [Nicotine inhibits the reaction [15-Hydroxy-11 alpha,9 alpha-(epoxymethano)prosta-5,13-dienoic Acid results in increased vasoconstriction]], in Basilar Artery (PMID 27260673)
